A biochemical reaction

Equation
13-Deoxycarminomycin + S-Adenosyl-L-methionine <=> 13-Deoxydaunorubicin + S-Adenosyl-L-homocysteine

Compounds
- S-Adenosyl-L-methionine (C00019, C15H22N6O5S)
- S-Adenosyl-L-homocysteine (C00021, C14H20N6O5S)
- 13-Deoxycarminomycin (C12428, C26H29NO9)
- 13-Deoxydaunorubicin (C12429, C27H31NO9)

Substrate-product pairs
- S-Adenosyl-L-methionine / S-Adenosyl-L-homocysteine (RC00003)
- 13-Deoxycarminomycin / 13-Deoxydaunorubicin (RC00392)

Pathways
- Biosynthesis of type II polyketide products (map01057)
- Biosynthesis of secondary metabolites (map01110)

The reaction described above: S-adenosyl-L-methionine:13-deoxycarminomycin 4-O-methyltransferase
KEGG reaction R06687

Enzymes
- carminomycin 4-O-methyltransferase (EC 2.1.1.292)

Orthologs
- carminomycin 4-O-methyltransferase (dnrK, dauK, K15954)
